Pathway figure: Mesoderm patterning by a dynamic gradient of retinoic acid signalling
Paper: Mesoderm patterning by a dynamic gradient of retinoic acid signalling. Ségolène Bernheim, et al. Philos Trans R Soc Lond B Biol Sci. 2020 Oct 12;375(1809):20190556. PMC7482219, F1
Candidate Homo sapiens genes, from OCR of the figure and alias matching: FGF8, FGF4, CYP26A1, ALDH1A2, NODAL

Caption: RA/FGF signalling antagonism patterning the presomitic mesoderm. (a) Representation of the opposite gradients of RA (blue) and FGF (green) signalling along the antero-posterior axis in the mouse posterior mesoderm at E8.5. (b) Molecular network of RA and FGF pathway components (arrow, positive regulation; T-connector, negative regulation). (c) Left–right asymmetries in NODAL signalling in the left lateral plate mesoderm (orange) and in RA signalling in the paraxial mesoderm (blue). (d) In Aldh1a2 mutants, FGF signalling is more anterior and somitogenesis is delayed on the right side. Equivalent levels in wild-type (c) and Aldh1a2 mutants (d) are highlighted by grey dotted lines. A, anterior; L, left; LPM, lateral plate mesoderm; P, posterior; PSM, presomitic mesoderm; R, right; RA, retinoic acid.
